fatty acid beta-oxidation III (unsaturated, odd number) (MetaCyc pathway; reactions matched in BKMS-react)

- DELTA3-DELTA2-enoyl-CoA isomerase (EC 5.3.3.8) [Homo sapiens ECHS1, EHHADH, ECI1, ECI2; Mus musculus Echs1, Ehhadh, Eci1, Eci2, Eci3; Saccharomyces cerevisiae S288C ECI1; Escherichia coli K-12 fadB; Arabidopsis thaliana AIM1, ECI1, ECI2, ECI3, MFP2]: a (3Z)-alk-3-enoyl-CoA = a (2E)-alk-2-enoyl-CoA
   note: natural substrates
   ids: MetaCyc ENOYL-COA-DELTA-ISOM-RXN; BRENDA BR6
Gene names in square brackets are Swiss-Prot proteins with that EC number.